Organism: Saccharomyces cerevisiae S288C
EC: 1.-.-.-

Function
Required for hydroxylation of C-4 in the sphingoid moiety of ceramide. Involved in the response to syringomycin.

Reactions catalysed
4,4-Dimethyl-5a-cholesta-8,24-dien-3-b-ol + 3 NADPH + 3 Oxygen => 4a-Methylzymosterol-4-carboxylic acid + 3 NADP + 4 Water

Enzyme or complex: Methylsterol monooxygenase 1 (Sphingolipid C4-hydroxylase SUR2, SUR2, UniProt P38992)